Summary of cAMP signaling pathways in GT1 cells
Role of the cAMP signaling pathway in the regulation of gonadotropin-releasing hormone secretion in GT1 cells. Elizabeth A. Vitalis, et al. Proc Natl Acad Sci U S A. 2000 Feb 15;97(4):1861-1866. PMC26527, F7

Summary of cAMP signaling pathways in GT1 cells. Increased levels of cAMP result in the opening of cAMP-gated cation channels, allowing the influx of Na+ and increased excitability of the cell. Inactive PKA (PKAi) is activated by increased cAMP levels (PKAa), resulting in the phosphorylation (P) and inhibition of AC V and a decrease in cAMP levels. Solid lines represent stimulation and broken lines, inhibition.
